PrpR regulon
Marinobacter aqueolei, RegPrecise 3

Biological process: Methylcitrate utilization
Effector: 2-methylcitrate
Regulator family: GntR/Others
Regulator locus tag: Maqu_1667
Regulog: PrpR - Oceanospirillales/Alteromonadales
Regulator type: Transcription factor
Regulation mode: repressor
Size: 7 genes in 2 operons
Method: comparative genomics reconstruction; positions are relative to the first gene's start codon

Regulated operons:
- prpE. Site: GTTGTCGATAAC at -52 (score 4.3). Genes: prpE (Maqu_1730): Propionyl-CoA synthetase (EC 6.2.1.17).
- prpR-prpB-prpC-acnD-prpF-prpD. Sites: ATTGTTGACAAT at -66 (score 5.4); ATTGTTAACAAA at -14 (score 4.2). Genes: prpR (Maqu_1667): Propionate catabolism transcriptional regulator, GntR family; prpB (Maqu_1666): Methylisocitrate lyase (EC 4.1.3.30); prpC (Maqu_1665): 2-methylcitrate synthase (EC 2.3.3.5); acnD (Maqu_1664): Aconitate hydratase, predicted 2-methylcitrate dehydratase FeS dependent (EC 4.2.1.79); prpF (Maqu_1663): Aconitase accessory protein PrpF; prpD (Maqu_1662): 2-methylcitrate dehydratase (EC 4.2.1.79).
